Thbs1: innate immunity interactions
Curated in InnateDB. Organism: Mus musculus.

- Dmtf1 interacts with Thbs1 (transcriptional regulation; Thbs1 dna). chromatin immunoprecipitation assay, PMID 19816943